Metabolic pathway reconstruction of Exiguobacterium sibiricum 255-15 based on genome content
Architecture of thermal adaptation in an Exiguobacterium sibiricum strain isolated from 3 million year old permafrost: A genome and transcriptome approach. Debora F Rodrigues, et al. BMC Genomics. 2008;9:547-547. PMC2615787, F1
